UDP-glucose pyrophosphorylase 3 (Solyc06g051080.2, UniProt K4C5Q1)

Organism: not recorded

Reactions catalysed:
Glucose 6-phosphate => α-D-glucose-1-phosphate
α-D-glucose-1-phosphate + Uridine triphosphate + Hydrogen Ion => Uridine diphosphate glucose + Diphosphate